Complex: FOXP3 transcription factor homodimer
Organism: Homo sapiens
Complex Portal accession: CPX-8784
Assembly: Homodimer

Transcriptional regulator with a role in the development of the central nervous system, regulating transcription of genes involved in early neuronal development mainly through transcriptional repression. FOXP3 plays a critical role in the development of regulatory T cells, CD4+ T cells that suppress immune functions to prevent autoimmunity and excessive inflammation.

Properties: FOXP3 can fold into two distinct dimerization states: head-to-head dimerization and domain swap-dimerization which appears to be associated with impaired function.

Gene Ontology: transcription regulator complex (GO:0005667); negative regulation of DNA-templated transcription (GO:0045892); core promoter sequence-specific DNA binding (GO:0001046); DNA-binding transcription factor activity, RNA polymerase II-specific (GO:0000981)

Components:
FOXP3 (Forkhead box protein P3, UniProt Q9BZS1), 2 copies

Evidence: physical interaction evidence used in manual assertion (ECO:0000353); wwpdb:4WK8
References: PMID 25567984, PMID 21458306, PMID 35926508